Possible Homo sapiens genes, matched automatically to the figure's text: DCDC2, GMNC, NOTCH1, NOTCH2, NOTCH3, NOTCH4, MCIDAS, TP73, ARHGAP24, MYB, FOXI1

Caption: Neural stem cell differentiation toward the ependymal cell lineage pathway. The ependymal cell differentiation process is depicted which is primarily controlled by the Geminin family protein members. GemC1:Geminin coiled-coil domain-containing protein 1, Mcidas: Multiciliate Differentiation and DNA Synthesis Associated Cell Cycle Protein, Foxj1: Forkhead Box J1.
Paper: Metabolic regulation of the neural stem cell fate: Unraveling new connections, establishing new concepts. Ioannis Angelopoulos, et al. Front Neurosci. 2022;16:1009125. PMC9634649, F4
Pathway figure: Metabolic regulation of the neural stem cell fate: Unraveling new connections, establishing new concepts
